Reaction: 5,6,7,8-Tetrahydrofolate + Vanillate <-> 3,4-Dihydroxybenzoate + 5-Methyltetrahydrofolate (SABIO-RK)

Sphingomonas paucimobilis: vanillate/3-O-methylgallate O-demethylase (EC 2.1.1.341), ligM (G2IQS7). Source: Structure of aryl O-demethylase offers molecular insight into a catalytic tyrosine- dependent mechanism (PMID 28373573).
  - 5,6,7,8-Tetrahydrofolate + Vanillate => 3,4-Dihydroxybenzoate + 5-Methyltetrahydrofolate; rate law Sequential ordered Bi Bi; recombinant; 30 °C; Km(5,6,7,8-Tetrahydrofolate) 0.00072 ± 0.00011 M, Km(Vanillate) 0.00063 ± 8e-05 M, concentration(5,6,7,8-Tetrahydrofolate) 0 to 0.015 M, concentration(Vanillate) 0 to 0.005 M, kcat 5.76 ± 0.25 s^-1, kcat/Km(5,6,7,8-Tetrahydrofolate) 8000 M^-1 s^-1, concentration(unknown compound) 7.6e-08 M, kcat/Km(Vanillate) 9140 M^-1 s^-1
  - 5,6,7,8-Tetrahydrofolate + Vanillate => 5-Methyltetrahydrofolate + 3,4-Dihydroxybenzoate; rate law Noncompetitive product inhibition; recombinant; 30 °C; concentration(Vanillate) 0 to 0.0015 M, concentration(unknown compound) 7.6e-08 M, concentration(5,6,7,8-Tetrahydrofolate) 0.005 M, concentration(5-Methyltetrahydrofolate) 0 to 0.007 M, Ki(5-Methyltetrahydrofolate) 0.0001 ± 1e-05 M
  - 5,6,7,8-Tetrahydrofolate + Vanillate => 5-Methyltetrahydrofolate + 3,4-Dihydroxybenzoate; rate law Competitive product inhibition; recombinant; 30 °C; concentration(5-Methyltetrahydrofolate) 0 to 0.0002 M, concentration(unknown compound) 7.6e-08 M, Ki(5-Methyltetrahydrofolate) 0.00017 ± 3e-05 M, concentration(5,6,7,8-Tetrahydrofolate) 0 to 0.002 M, concentration(Vanillate) 0.005 M